QKI (Homo sapiens): relations recorded in Comparative Toxicogenomics Database
Gene-to-gene relations here were derived automatically, often by joining two papers through a shared chemical. They need not mean that one gene acts on the other.

QKI controls expression of BMI1 [PMID 29240254]; EPCAM [PMID 29240254]; POU5F1 [PMID 29240254]; SOX2 [PMID 29240254]; THY1 [PMID 29240254].
QKI has its expression controlled by FGF2 [PMID 37664457]; MIR155 [PMID 29240254]; NOG [PMID 27188386].
QKI has its state changed by AQP7 [PMID 11972053, 32406909]; AQP9 [PMID 11972053, 19341753, 32406909]; AS3MT [PMID 28537708, 32406909]; CTSL [PMID 23968587, 32406909]; GSTO1 [PMID 16930657, 32406909]; OGA; PNP [PMID 12928150, 19248796, 32406909]; SLCO1B1 [PMID 16479312, 32406909].
QKI is affected by 17beta-estradiol [PMID 19619570, 21185374]; 2,3,7,8-tetrachlorodibenzodioxine [PMID 19619570, 22298810, 24680724, 28213091]; 4,4'-sulfonyldiphenol [PMID 34186270]; Arsenic [PMID 25304211]; Arsenic Trioxide [PMID 20458559]; Copper [PMID 20971185]; N(alpha)-methyl-L-tryptophan [PMID 31054353]; Resveratrol [PMID 23557933]; all-trans-retinoic acid [PMID 21934132]; aristolochic acid A [PMID 33212167]; arsenite(3-) [PMID 32406909]; atrazine [PMID 22378314]; benzo[a]pyrene [PMID 19770486, 20064835]; bis(2-ethylhexyl) phthalate [PMID 31163220]; bisphenol A [PMID 34186270, 37567409]; butanal [PMID 26079696]; cadmium atom [PMID 23369406]; cadmium dichloride [PMID 26472689]; cobalt dichloride [PMID 19320972]; copper(II) chloride [PMID 17211630]; copper(II) sulfate [PMID 19549813]; dorsomorphin [PMID 27188386]; doxorubicin [PMID 29803840]; enzyme inhibitor [PMID 23301498]; ethyl methanesulfonate [PMID 23649840].
QKI is affected by formaldehyde [PMID 20655997, 23649840]; haloperidol [PMID 19335891]; isotretinoin [PMID 20436886]; ivermectin [PMID 32959892]; methyl methanesulfonate [PMID 23649840]; methylarsonous acid [PMID 23487506]; ozone [PMID 35430440]; phenylmercury acetate [PMID 27188386]; raloxifene hydrochloride [PMID 21185374]; ribonucleotide; sodium arsenite [PMID 29240254]; sunitinib [PMID 31533062]; tamoxifen [PMID 14699072]; trichostatin A [PMID 24935251, 26272509, 27188386]; valproic acid [PMID 23179753, 24935251, 25192806, 25979313, 26272509, 27188386 and 1 more].
QKI is in a complex with G3BP1.